Reaction: 2 an oxidized b-type cytochrome + 1,2-di-(9Z,12Z,15Z-octadecatrienoyl)-sn-glycero-3-phosphocholine + 2 H2O = 2 a reduced b-type cytochrome + O2 + 1-(9Z,12Z,15Z-octadecatrienoyl)-2-(9Z,12Z-octadecadienoyl)-sn-glycero-3-phosphocholine
Not balanced or not checked.

The same reaction in each source database:
- MetaCyc: 1-alpha-linolenoyl-2-linoleoyl-phosphatidylcholine + dioxygen + 2 a ferrocytochrome b5 + 2 H+ => 1-alpha-linolenoyl-2-alpha-linolenoyl-phosphatidylcholine + 2 H2O + 2 a ferricytochrome b5

Names: acyl-lipid omega-3 desaturase (cytochrome b5)
EC numbers: 1.14.19.25 (acyl-lipid omega-3 desaturase (cytochrome b5))
Source identifiers: MetaCyc RXN-8331
MetaNetX MNXR122267
